# glycosyltransferase
KEGG ortholog K21229
Symbol: kedS6
EC: 2.4.1.-

## Pathways
Biosynthesis of enediyne antibiotics (map01059)
